Model based on the findings of this study
Proteasome inhibition triggers tissue-specific immune responses against different pathogens in C. elegans. Manish Grover, et al. PLoS Biol. 2024 Mar;22(3). PMC10957088, F6

The model highlights the interplay of SKN-1A-mediated proteasomal gene expression and activation of ORR and IPR in the epidermis and the intestine, respectively. 1. Under normal conditions, proteasomal degradation of unknown positive regulators (denoted as X factor) keeps activation of immune responses in check. 2. When proteasome dysfunction happens either by BTZ treatment or loss-of-function of skn-1a, X-factor escapes degradation and activates ORR and IPR in the epidermis and the intestine. Simultaneously, BTZ-mediated inhibition increases proteasomal gene expression as a bounce-back response. Such X factors could be directly involved in the tissue-specific signaling pathway activated upon oomycete or microsporidia exposure, respectively, in the epidermis and the intestine. Alternatively, they could regulate ORR and IPR gene induction in parallel to the pathogen-induced signaling pathway. BTZ, bortezomib; IPR, intracellular pathogen response; ORR, oomycete recognition response

Candidate Caenorhabditis elegans genes, from OCR of the figure and alias matching: B0507.8, pals-5, skr-3, cul-6
